3-hydroxypalmitic acid
Rattus norvegicus, Comparative Toxicogenomics Database, MeSH C108229

Effects on cell and tissue processes:
- [Cisplatin affects regulation of metabolic process] which results in increased abundance of 3-hydroxypalmitic acid, in Kidney (PMID 31926187)
